Organism: Homo sapiens

Regulation collected from pathway and interaction resources:
1. TRIM28 (Transcription intermediary factor 1-beta) regulates transcription of [this gene product] [PAZAR; PMID 17542650]

Intercellular roles and location: intracellular

Target: HPDL
Identifier: Q96IR7
Protein name: 4-hydroxyphenylpyruvate dioxygenase-like protein